SynGO synapse annotation of Rpl26
Organism: Mus musculus
Type: Gene Ontology causal activity model
Rationale: Suppl. Table S1 row 3382. Experimental description: "In-depth protein profiling of the postsynaptic density from mouse hippocampus using data-independent acquisition proteomics."
Gene products: Rpl26

Annotated activities:
1. activity of Rpl26 [cell fractionation, mass spectrometry: PMID 25211037]
   occurs in: synapse (part of hippocampal formation) [PMID 25211037]